Protoporphyrin-IX biosynthesis in Dickeya chrysanthemi (Pectobacterium chrysanthemi) (Erwinia chrysanthemi)

Class: Porphyrin-containing compound metabolism

Sub-pathway: coproporphyrinogen-III from 5-aminolevulinate
Step 2 of 4: Porphobilinogen deaminase, gene hemC, UniProt P40129, EC 2.5.1.61
  4 porphobilinogen + H2O = hydroxymethylbilane + 4 NH4(+) [RHEA:13185]
  Cofactors: dipyrromethane
